A biochemical reaction

Equation:
Chlorogenate + D-Glucarate <=> Quinate + 2-O-Caffeoylglucarate

Compounds:
  Quinate (C00296, C7H12O6)
  D-Glucarate (C00818, C6H10O8)
  Chlorogenate (C00852, C16H18O9)
  2-O-Caffeoylglucarate (C03062, C15H16O11)

Substrate-product pairs:
  D-Glucarate / 2-O-Caffeoylglucarate (RC00037)
  Quinate / Chlorogenate (RC00055)

The reaction described above: chlorogenate:D-glucarate 2-O-caffeoyltransferase
KEGG reaction R02998

Enzymes:
  chlorogenate---glucarate O-hydroxycinnamoyltransferase (EC 2.3.1.98)

Cross-references:
  RHEA: 23207
